Reaction: L-histidine zwitterion (CHEBI:57595) => trans-urocanate (CHEBI:17771) + ammonium (CHEBI:28938)

Catalytic residues:
- Phe330 (Phe329 in PDB 1b8f chain A, CATH 1.20.200.10): electrostatic stabiliser
- Asn196 (Asn195 in PDB 1b8f chain A, CATH 1.10.275.10): activator
- Glu415 (Glu414 in PDB 1b8f chain A, CATH 1.20.200.10): proton shuttle (general acid/base)
- Tyr54 (Tyr53 in PDB 1b8f chain A, CATH 1.10.275.10): electrostatic stabiliser
- His84 (His83 in PDB 1b8f chain A, CATH 1.10.275.10): electrostatic stabiliser
- Tyr281 (Tyr280 in PDB 1b8f chain A, CATH 1.20.200.10): proton shuttle (general acid/base)
- Arg284 (Arg283 in PDB 1b8f chain A, CATH 1.20.200.10): electrostatic stabiliser

Mechanism proposal 1 (rating 3 of 3): Tyr280 deprotonates the zwitterioninc amine as it enters the active site. The histidine substrate then attacks the MIO in a nucleophilic addition. Glu414 abstracts the beta proton and concurrently eliminates the ammonia. The urocanate product leaves first, followed by ammonia, that abstracts the proton from Tyr280 as it leaves. It is thought that zinc also plays a critical role in the reaction by coordinating the substrate.
Step 1. 
References: (PMID:10220322); (PMID:15906398); doi:10.1046/j.0014-2956.2001.02298.x; doi:10.1046/j.1432-1327.2002.02827.x; (PMID:20922445); (PMID:27682658)

The enzyme is histidine ammonia-lyase (EC 4.3.1.3), M-CSA entry 417. Reference protein: hutH (P21310) of Pseudomonas putida (Arthrobacter siderocapsulatus).
This enzyme catalyses the first step in the degradation of histidine and the product, urocanic acid, is further metabolized to glutamate, the first step of the subpathway that synthesizes N-formimidoyl-L-glutamate from L-histidine. It is a member of the aromatic amino acid lyase family. The enzyme contains the cofactor 3,5-dihydro-5-methylidene-4H-imidazol-4-one (MIO), which is common to this family [PMID:17185228]. This unique cofactor is formed autocatalytically by cyclization and dehydration of the three amino-acid residues alanine, serine and glycine [PMID:10220322]. histidine ammonia-lyases (HAL) triggers the abstraction of the nonacidic beta protons of histidine, leaving the much more acidic ammonium hydrogen atoms untouched.
